Curated chemical-gene interactions, Comparative Toxicogenomics Database
Organism: Homo sapiens

The compound results in increased activity of protein:
- NFE2L2 (PMID 20143881)

Effects on cell and tissue processes:
- the compound results in increased cellular response to DNA damage stimulus, in Spleen, Lymphocytes, Cell Line (PMID 19591892)

Compound: dazomet (MeSH C012864)
